Ligand: compound 4d [PMID: 20655626]
Type: synthetic organic

Targets:
- CYP24A1 [CYP24A1] (inhibitor, inhibition; pIC50 4.8; human; PMID 20655626)
- CYP27A1 [CYP27A1] (inhibitor, inhibition; pIC50 7.2; human; PMID 20655626)